Reaction: delphinidin + 3 H(+) + 2 NADPH = (-)-gallocatechin + 2 NADP(+)
Mass and charge balanced.
Compounds:
- delphinidin (MNXM1369088; chebi:144775), C15H9O7, charge -1, SMILES [O-]C1=CC2=C([O-])C=C(O)C=C2[O+]=C1C1=CC(O)=C(O)C(O)=C1
- H(+) (MNXM1; mnx:PROTON), H, charge 1, SMILES [H+]
- NADPH (MNXM738702; chebi:57783), C21H26N7O17P3, charge -4, SMILES NC(=O)C1=CN([C@@H]2O[C@H](COP(=O)([O-])OP(=O)([O-])OC[C@H]3O[C@@H](N4C=NC5=C4N=CN=C5N)[C@H](OP(=O)([O-])[O-])[C@@H]3O)[C@@H](O)[C@H]2O)C=CC1
- (-)-gallocatechin (MNXM165255; chebi:71225), C15H14O7, charge 0, SMILES OC1=CC2=C(C[C@@H](O)[C@H](C3=CC(O)=C(O)C(O)=C3)O2)C(O)=C1
- NADP(+) (MNXM5; chebi:58349), C21H25N7O17P3, charge -3, SMILES NC(=O)C1=CC=C[N+]([C@@H]2O[C@H](COP(=O)([O-])OP(=O)([O-])OC[C@H]3O[C@@H](N4C=NC5=C4N=CN=C5N)[C@H](OP(=O)([O-])[O-])[C@@H]3O)[C@@H](O)[C@H]2O)=C1

The same reaction in each source database:
- MetaCyc: (-)-gallocatechin + 2 NADP+ <= delphinidin + 2 NADPH + 3 H+

Names: anthocyanidin reductase [(2S)-flavan-3-ol-forming]
EC numbers: 1.3.1.112 (anthocyanidin reductase [(2S)-flavan-3-ol-forming])
Source identifiers: MetaCyc RXN-17723
MetaNetX MNXR197521
